Fungal G-Protein-Coupled Receptors: A Promising Mediator of the Impact of Extracellular Signals on Biosynthesis of Ochratoxin A
Fungal G-Protein-Coupled Receptors: A Promising Mediator of the Impact of Extracellular Signals on Biosynthesis of Ochratoxin A. Jing Gao, et al. Front Microbiol. 2021;12:631392. PMC7907439, F2

Environmental factors and associated regulatory elements that affect OTA biosynthesis through cluster-specific transcription factors.| Through various global transcription factors or specific pathways, related environmental cues affect the regulation of OTA gene clusters, which contain four highly conserved biosynthetic genes (pks, nrps, hal/chl, p450) and a cluster-specific, transcription factor gene (bZIP). bZIP plays a pivotal role in processing various environmental signals for a carbon source (CreA transcription factor and the carbon catabolite repression pathway), a nitrogen source (AreA transcription factor and the nitrogen catabolite repression pathway), light (Velvet complex proteins, VelB-VeA-LaeA, and the global regulator VosA), temperature and humidity, redox status (Yap transcription factor and ROS), and osmotic stress (the high osmolarity glycerol system). At the same time, there are also some examples where G protein pathways are partly involved in the perception of environmental cues, such as Gα(GanB) and PKA (PkaA) in A. nidulans and GPCR (NopA) in A. fumigatus. In this figure, the black solid arrows indicate connections verified in OTA-producing fungi; the gray solid arrows indicate connections that have been verified in other toxin-producting fungi, but not verified in OTA-producting fungi; and the gray dashed arrows indicate possible, yet unproven, connections.

Automatic matches of the figure's words to Homo sapiens gene names (unchecked): TNFSF14, YY1AP1, PRKACG, PRKAR1A, PRKAR2A, PRKAR2B, PRKACA, PRKACB, PRKAR1B, HAL
